Target: protein kinase A
Class: enzyme
Family: Protein kinase A (PKA) family
Subunits: protein kinase, cAMP-dependent, regulatory, type I, alpha subunit|protein kinase, cAMP-dependent, regulatory, type I, beta subunit|protein kinase, cAMP-dependent, regulatory, type II, alpha subunit|protein kinase, cAMP-dependent, regulatory, type II, beta subunit|protein kinase, cAMP-dependent, catalytic, alpha subunit|protein kinase, cAMP-dependent, catalytic, beta subunit|protein kinase, cAMP-dependent, catalytic, gamma subunit

Ligands:
- N6 benzyl-cAMP (activator, activation, non-selective; human; PMID 12819211)
- Sp-cAMPS (activator, activation)
- [3H]cAMP (activator, activation, non-selective; human)
- 7-hydroxystaurosporine (inhibitor, inhibition; pIC50 6.0; rat; PMID 15486189)
- BX-795 (inhibitor, inhibition; pIC50 6.1; human; PMID 15772071)
- BX-912 (inhibitor, inhibition; pIC50 7.0; human; PMID 15772071)
- Rp-cAMPS (inhibitor, inhibition, non-selective; human)
- balanol (inhibitor, inhibition; pIC50 10.4; rat; PMID 8978850)
- chelerythrine (inhibitor, inhibition; pIC50 6.1; human; PMID 18077363)
- compound 1 [PMID: 20005102] (inhibitor, inhibition; pIC50 9.0; human; PMID 20005102)
- compound 1 [PMID: 21742770] (inhibitor, inhibition; pIC50 6.7; human; PMID 23256033)
- compound 33 [PMID: 19364658] (inhibitor, inhibition; pIC50 6.6; human; PMID 19364658)
- compound E22 [PMID: 31298542] (inhibitor, inhibition; pIC50 9.5; human; PMID 31298542)
- myr-PKI (inhibitor, inhibition)